MNXR206773: reaction in the MetaNetX namespace

Reaction: 3 D-glucuronate + 2 2-O-Methyl-D-xylose + 2 2-O-Methyl-L-fucose + 2 alpha-L-fucose + 8 L-rhamnopyranose + 3 alpha-D-galactose + 6 L-arabinose + 2 3-deoxy-d-lyxo-heptulosaric acid (rare sugar in rhamnogalacturonan II) + 3 aldehydo-D-apiose + 2 3-deoxy-D-manno-octulosonate + 19 aldehydo-D-galacturonate + L-aceric acid = Wine rhamnogalacturonan II, MW ~ 5-10 kDa, 37% galur, 16% rmn, 3% fuc-L, 11% arab-L, 6% gal, 5% glcur, 4% 2omfuc, 3% 2omxyl, 6% ... + 52 H2O
Not balanced or not checked.
Compounds:
- D-glucuronate (MNXM1105765; chebi:58720), C6H9O7, charge -1, SMILES O=C([O-])[C@H]1OC(O)[C@H](O)[C@@H](O)[C@@H]1O
- 2-O-Methyl-D-xylose (MNXM1129399; chebi:173727), C6H12O5, charge 0, SMILES CO[C@@H](C=O)[C@@H](O)[C@H](O)CO
- 2-O-Methyl-L-fucose (MNXM1364277; hmdb:HMDB0033789), C7H14O5, charge 0, SMILES CO[C@H]1[C@H](O)[C@H](O)[C@H](C)O[C@H]1O
- alpha-L-fucose (MNXM1364298; chebi:42548), C6H12O5, charge 0, SMILES C[C@@H]1O[C@@H](O)[C@@H](O)[C@H](O)[C@@H]1O
- L-rhamnopyranose (MNXM1364300; chebi:62346), C6H12O5, charge 0, SMILES C[C@@H]1OC(O)[C@H](O)[C@H](O)[C@H]1O
- alpha-D-galactose (MNXM1364486; chebi:28061), C6H12O6, charge 0, SMILES OC[C@H]1O[C@H](O)[C@H](O)[C@@H](O)[C@H]1O
- L-arabinose (MNXM1369602; chebi:17535), C5H10O5, charge 0, SMILES OC1OC[C@H](O)[C@H](O)[C@H]1O
- 3-deoxy-d-lyxo-heptulosaric acid (rare sugar in rhamnogalacturonan II) (MNXM1560265; vmhM:3ddlhept), C7H10O8, charge 0, SMILES O=C(O)C(=O)C[C@@H](O)[C@@H](O)[C@H](O)C(=O)O
- aldehydo-D-apiose (MNXM734756; chebi:16689), C5H10O5, charge 0, SMILES O=C[C@H](O)C(O)(CO)CO
- 3-deoxy-D-manno-octulosonate (MNXM734869; chebi:16064), C8H13O8, charge -1, SMILES O=C([O-])C(=O)C[C@@H](O)[C@@H](O)[C@H](O)[C@H](O)CO
- aldehydo-D-galacturonate (MNXM736226; chebi:12952), C6H9O7, charge -1, SMILES O=C[C@H](O)[C@@H](O)[C@@H](O)[C@H](O)C(=O)[O-]
- L-aceric acid (MNXM818876; metacycM:CPD-20946), C6H9O6, charge -1, SMILES C[C@@H]1OC(O)[C@@H](O)[C@@]1(O)C(=O)[O-]
- Wine rhamnogalacturonan II, MW ~ 5-10 kDa, 37% galur, 16% rmn, 3% fuc-L, 11% arab-L, 6% gal, 5% glcur, 4% 2omfuc, 3% 2omxyl, 6% ... (MNXM1560990; vmhM:rhamnogalurII), C12H12O13*6, charge 0, SMILES [*]O[C@H]1O[C@H](C(=O)O)[C@H](O[C@H]2O[C@H](C(=O)O)[C@H](O[*])[C@H](O[*])[C@H]2O[*])[C@H](O[*])[C@H]1O[*]
- H2O (WATER; mnx:WATER), H2O, charge 0, SMILES [H]O[H]

The same reaction in each source database:
- VMH RHAMNOGALURASEe_II: 52 Water + Wine rhamnogalacturonan II, MW ~ 5-10 kDa, 37% galur, 16% rmn, 3% fuc-L, 11% arab-L, 6% gal, 5% glcur, 4% 2omfuc, 3% 2omxyl, 6% ...  => 3 D-glucuronate + 2 2-o-methylfucose (rare sugar in rhamnogalacturonan II) + 2 2-O-methylxylose (rare sugar in rhamnogalacturonan II) + 2 3-deoxy-d-lyxo-heptulosaric acid (rare sugar in rhamnogalacturonan II) + Aceric acid (3-C-carboxy-5-deoxy-l-xylose) (rare sugar in rhamnogalacturonan II) + 3 D-Apiose (rare sugar in rhamnogalacturonan II) + 6 L-arabinose + 3 D-Galactose + 8 L-Rhamnose + 19 D-Galacturonate + 2 L-fucose + 2 3-Deoxy-D-manno-2-octulosonate
- VMH RHAMNOGALURASEe_IIpp: 52 Water + Wine rhamnogalacturonan II, MW ~ 5-10 kDa, 37% galur, 16% rmn, 3% fuc-L, 11% arab-L, 6% gal, 5% glcur, 4% 2omfuc, 3% 2omxyl, 6% ...  => 3 D-glucuronate + 2 2-o-methylfucose (rare sugar in rhamnogalacturonan II) + 2 2-O-methylxylose (rare sugar in rhamnogalacturonan II) + 2 3-deoxy-d-lyxo-heptulosaric acid (rare sugar in rhamnogalacturonan II) + Aceric acid (3-C-carboxy-5-deoxy-l-xylose) (rare sugar in rhamnogalacturonan II) + 3 D-Apiose (rare sugar in rhamnogalacturonan II) + 6 L-arabinose + 3 D-Galactose + 19 D-Galacturonate + 8 L-Rhamnose + 2 L-fucose + 2 3-Deoxy-D-manno-2-octulosonate
